EC 1.14.16.2: tyrosine 3-monooxygenase (BRENDA) (part 6 of 8)
Reaction: L-tyrosine + tetrahydrobiopterin + O2 = L-Dopa + 4a-hydroxytetrahydrobiopterin

Protein in Bos taurus: studied in [Kaufman 1987, Nelson 1987, Haavik 1988, Ikeda 1967, Nagatsu 1987, Nagatsu 1964, Fitzpatrick 1988, Oka 1981, Oka 1982, Hoeldtke 1977, Haavik 1997, Gelain 2007, Ghorbani 2016, Banerjee 2014]
Reaction and mechanism in Bos taurus: L-tyrosine + a 5,6,7,8-tetrahydropteridine + O2 = L-dopa + a 4a-hydroxy-5,6,7,8-tetrahydropteridine (mechanism) [Ikeda 1967]
Natural substrates and products in Bos taurus: L-tyrosine + (6R)-L-erythro-1',2'-dihydroxypropyltetrahydropterin + O2 -> ? (first step in biosynthesis of catecholamines such as norepinephrine, epinephrine and dopamine) [Kaufman 1987, Oka 1981]; L-tyrosine + tetrahydrobiopterin + O2 -> 3,4-dihydroxy-L-phenylalanine + dihydrobiopterin + H2O (first step in biosynthesis of catecholamines such as norepinephrine, epinephrine and dopamine) [Kaufman 1987, Nagatsu 1964, Oka 1981]; L-tyrosine + tetrahydrobiopterin + O2 -> 3,4-dihydroxy-L-phenylalanine + dihydrobiopterin + H2O (rate-limiting step in catecholamine biosynthesis) [Nelson 1987]; L-tyrosine + tetrahydrobiopterin + O2 -> 3,4-dihydroxy-L-phenylalanine + 4a-hydroxytetrahydrobiopterin + H2O (the rate-limiting enzyme in the biosynthesis of the catecholamines) [Gelain 2007]; L-tyrosine + tetrahydrobiopterin + O2 -> L-dopa + 4a-hydroxytetrahydrobiopterin + H2O [Ghorbani 2016, Banerjee 2014]
Substrates and products in Bos taurus: L-tyrosine + tetrahydrobiopterin + O2 -> 3,4-dihydroxy-L-phenylalanine + dihydrobiopterin + H2O (product: 3,4-dihydroxy-L-phenylalanine is identical with dopa) [Kaufman 1987, Nelson 1987, Haavik 1988, Ikeda 1967, Nagatsu 1964, Fitzpatrick 1988, Oka 1981, Oka 1982, Hoeldtke 1977, Haavik 1997]; L-tyrosine + 6-methyltetrahydropterin + O2 -> ? [Nelson 1987, Fitzpatrick 1988, Oka 1982]; L-phenylalanine + tetrahydropteridine + 2 O2 -> 3,4-dihydroxy-L-phenylalanine + dihydropteridine + 2 H2O [Ikeda 1967]; L-phenylalanine + tetrahydropteridine + O2 -> L-tyrosine + dihydropteridine + H2O [Ikeda 1967]; L-tyrosine + (6R)-L-erythro-tetrahydrobiopterin + O2 -> ? (preferred electron donor) [Nagatsu 1987]; L-tyrosine + 2-amino-4-hydroxy-6,7-dimethyltetrahydropterin + O2 -> ? [Nagatsu 1987, Nagatsu 1964, Fitzpatrick 1988]; L-tyrosine + 2-amino-4-hydroxy-6-methyltetrahydropterin + O2 -> ? [Nagatsu 1987, Fitzpatrick 1988]; L-tyrosine + 6-methyltetrahydropterin + O2 -> ? (artificial cosubstrate) [Nagatsu 1987]; L-tyrosine + tetrahydrobiopterin + O2 -> 3,4-dihydroxy-L-phenylalanine + dihydrobiopterin + H2O (substrate inhibition occurs at 0.1 mM tyrosine or O2 with (6R)- and (6RS)-tetrahydrobiopterin; product: 3,4-dihydroxy-L-phenylalanine is identical with dopa) [Nagatsu 1987]; L-tyrosine + tetrahydrofolic acid + O2 -> ? [Nagatsu 1964]; L-tyrosine + (6R)-L-erythro-tetrahydrobiopterin + O2 -> ? (tyrosine at 0.1 mM and O2 at 4.8% inhibit with (6R)-L-erythro-tetrahydrobiopterin as electron donor, depending on O2 and cofactor concentration) [Oka 1981]; L-tyrosine + tetrahydrobiopterin + O2 -> 3,4-dihydroxy-L-phenylalanine + 4a-hydroxytetrahydrobiopterin + H2O [Gelain 2007]
Metals and ions in Bos taurus: phosphate [Nelson 1987]; Iron (high spin Fe(III) in an environment of nearly axial symmetry) [Haavik 1988]; Iron (0.66 mol per mol of subunit) [Haavik 1988]; phosphate (0.62 mol per mol of subunit) [Haavik 1988]; Zn2+ (0.13 mol per mol of subunit) [Haavik 1988]; Iron (Fe2+ activates) [Nagatsu 1964, Haavik 1997]; Iron (0.5-0.75 mol of iron per mol of enzyme) [Hoeldtke 1977]; Ca2+ (activates the enzyme via retinol induction of extracellular Ca2+ influx, the activation is completely blocked by EGTA) [Gelain 2007]
Activators (+) in Bos taurus: Bathocuproine sulfonate (slight activation) [Haavik 1988]; activation by phosphorylation [Hoeldtke 1977, Haavik 1997]; phosphatidyl-L-serine (activates) [Hoeldtke 1977]; Phospholipid (activates) [Hoeldtke 1977]; retinol (retinol activates tyrosine hydroxylase in vivo via two sequential non-genomic mechanisms: 1. retinol induces an influx in extracellular calcium, activation of protein kinase C and Ser40 phosphorylation, leading to tyrosine hydroxylase activation within 15 min, 2. the retinol-induced rise in intracellular calcium leads to an increase in reactive oxygen species, activation of extracellular signal-regulated kinase 1/2 and Ser31 phosphorylation and the maintenance of tyrosine hydroxylase activation for up to 2 h) [Gelain 2007]; 14-3-3gamma protein (homodimeric 14-3-3gamma protein is the strongest activator) [Ghorbani 2016]
Inhibitors (-) in Bos taurus: L-Dopa [Kaufman 1987, Nagatsu 1964, Haavik 1997]; RNA (above 0.015 mg/ml) [Nelson 1987]; 1,10-phenanthroline [Haavik 1988, Haavik 1997]; Ba2+ (weak inhibition) [Haavik 1988]; bathophenanthroline sulfonate [Haavik 1988, Haavik 1997]; Co2+ [Haavik 1988]; Fe3+ [Haavik 1988]; Ni2+ [Haavik 1988]; Zn2+ [Haavik 1988]; phenylalanine [Ikeda 1967]; 3-iodo-L-tyrosine [Nagatsu 1987, Fitzpatrick 1988, Haavik 1997]; tetrahydrobiopterin (substrate inhibition at tyrosine and O2 concentrations higher than 0.1 mM and 2.2 mM, respectively) [Nagatsu 1987]; 2,2'-dipyridyl [Nagatsu 1964]; 2-methyl-L-tyrosine [Nagatsu 1964]; 3,4-dihydroxybenzoic acid [Nagatsu 1964]; alpha-Propyldihydroxyphenylacetamide [Nagatsu 1964]; dopamine [Nagatsu 1964]; norepinephrine [Nagatsu 1964]; phenylalanine (L-isomer, not D-isomer) [Nagatsu 1964]; 5-Deaza-6-methyltetrahydropterin [Fitzpatrick 1988]; methylcatechol [Fitzpatrick 1988]; pH-dependence of inhibitor binding [Fitzpatrick 1988]; O2 (above 4.8%) [Oka 1981]; tyrosine (0.1 mM) [Oka 1981]
Ki in Bos taurus: value dependent on electron donor, overview [Fitzpatrick 1988]; 0.011 mM for 3-iodo-L-tyrosine (versus tetrahydrobiopterin) [Fitzpatrick 1988]; 0.024 mM for 3-iodo-L-tyrosine (versus tyrosine, in presence of tetrahydrobiopterin) [Fitzpatrick 1988]
KM in Bos taurus: effect of RNA on Km [Nelson 1987]; 0.05 mM for tyrosine (bovine adrenal gland) [Ikeda 1967]; 0.3 mM for phenylalanine (bovine adrenal) [Ikeda 1967]; Km dependence on substrate concentrations [Nagatsu 1987, Oka 1982]; Km is dependent on substrate and cofactor concentration when (6R)-L-erythro-tetrahydrobiopterin is used due to inhibitory effects [Oka 1981]
Specific activity in Bos taurus: 0.18 µmol/min/mg (purified enzyme from adrenal medulla) [Nelson 1987]; 0.425 µmol/min/mg (purified enzyme) [Haavik 1988]; 1.88 µmol/min/mg (purified enzyme) [Nagatsu 1987]; 0.21 µmol/min/mg (purified enzyme) [Oka 1981]; 0.41 µmol/min/mg (purified enzyme) [Oka 1982]; 0.36 µmol/min/mg (purified enzyme) [Hoeldtke 1977]; 2.5 µmol/min/mg (purified enzyme, tyrosine concentration is 0.2 mM) [Haavik 1997]; 20.7 µmol/min/mg (purified enzyme, tyrosine concentration is 0.05 mM) [Haavik 1997]
Expression in Bos taurus: up-regulated (heterogeneous nuclear ribonucleoprotein K is a transactivator of enzyme transcription) [Banerjee 2014]
Localisation in Bos taurus: cytosol [Haavik 1988, Nagatsu 1964, Oka 1981]; membrane (particle-bound) [Nagatsu 1987]
Source tissue in Bos taurus: adrenal medulla [Kaufman 1987, Nelson 1987, Haavik 1988, Nagatsu 1987, Nagatsu 1964, Oka 1981, Oka 1982]; brain [Kaufman 1987, Nelson 1987, Nagatsu 1964]; adrenal gland [Ikeda 1967, Fitzpatrick 1988, Hoeldtke 1977, Haavik 1997, Gelain 2007]; caudate nucleus [Ikeda 1967, Oka 1982]; nervous system (sympathetic, innervated) [Nagatsu 1964]; chromaffin cell (adrenal) [Gelain 2007]
Post-translational modification in Bos taurus: no glycoprotein [Hoeldtke 1977]; phosphoprotein (the enzyme is phospbhorylated at Ser19, Ser31, and Ser40 and thereby activated, the activation is completely blocked by EGTA) [Gelain 2007]; phosphoprotein (phosphorylation at Ser19) [Ghorbani 2016]
Subunits in Bos taurus: tetramer (4 * 60000, SDS-PAGE) [Kaufman 1987, Nagatsu 1987, Oka 1982]; tetramer (2 * 61100 + 2 * 62400, SDS-PAGE) [Nelson 1987]
Molecular weight in Bos taurus: peripheral noradrenergic neurons in superior cervical ganglion: MW 130000 Da [Kaufman 1987]; high molecular weight of brain enzyme is partly due to association with RNA. This makes it difficult to decide whether tyrosine hydroxylase molecules of different structure are present in the various regions of the brain, cell bodies of noradrenergic neurons: MW 200000 Da, substancia nigra and caudate nucleus, dopaminergic neurons: MW 65000 Da [Kaufman 1987]; 60000 Da (4 * 60000, SDS-PAGE) [Kaufman 1987, Nagatsu 1987, Oka 1982]; 280000 Da [Kaufman 1987]; 61100 Da (2 * 61100 + 2 * 62400, SDS-PAGE) [Nelson 1987]; 62400 Da (2 * 61100 + 2 * 62400, SDS-PAGE) [Nelson 1987]; 210000-211000 Da (gel filtration) [Nelson 1987]; 210000-211000 Da (adrenal, gel filtration) [Haavik 1988]; 280000 Da (gel filtration) [Nagatsu 1987, Oka 1981, Oka 1982]; 280000 Da (form I) [Oka 1982]; 310000 Da (from caudate nucleus, gel filtration) [Oka 1982]; 390000 Da (from adrenal medulla, form II, gel filtration) [Oka 1982]
pH optimum in Bos taurus: 6.2 [Nagatsu 1964]; 7.2 (assay at) [Gelain 2007]
Temperature optimum in Bos taurus: 37 °C (assay at) [Oka 1981]; 25 °C (assay at) [Gelain 2007]
Thermal stability in Bos taurus: 50 °C (half-life of activated, phosphorylated enzyme: 5 min, half-life of nonphosphorylated enzyme: 15 min) [Kaufman 1987]
Stability in Bos taurus: phosphorylated enzyme is less stable than nonphosphorylated form [Kaufman 1987]; 0.1 M 2-mercaptoethanol is necessary for stabilization during purification [Nagatsu 1964]
Storage in Bos taurus: -70°C, in presence of diisopropylfluorophosphate, 2 months [Nelson 1987]; 4°C, in presence of diisopropylfluorophosphate, 1 week [Nelson 1987]; -80°C, protein concentration above 0.05 mg/ml, 2 months [Nagatsu 1987]; -80°C, highly purified enzyme, 2 months [Oka 1982]
Cloning in Bos taurus: expressed in Escherichia coli BL21 Codon Plus (DE3) cells [Ghorbani 2016]; expressed in SN4741 cells [Banerjee 2014]
Purification in Bos taurus: from adrenal medulla [Nelson 1987, Haavik 1988, Nagatsu 1987, Oka 1981, Hoeldtke 1977]; large scale [Haavik 1988]; 2 forms with different MW in adrenal medulla [Oka 1982]; from caudate nuclei [Oka 1982]; Ni-NTA column chromatography and Superdex 200 gel filtration [Ghorbani 2016]
Names used in Bos taurus: tyrosine hydroxylase [Gelain 2007, Ghorbani 2016, Banerjee 2014]

Protein in Mus musculus: alpha-synuclein knock-out mutant [Drolet 2006]; studied in [Nordquist 2008, Zhang 2007a, Cheung 2008, Chen 2008, Wu 2011, Nagel 2009, Boger 2009, Balda 2009]; sepiapterin reductase-null mice [Takazawa 2008]; C57BL/6J mice [Liu 2008]; male ASKO mice, strain B6:129X1-Snca [Alerte 2008]; Th (P24529) [Huang 2016, Parra 2016, Banerjee 2014]
Natural substrates and products in Mus musculus: L-tyrosine + tetrahydrobiopterin + O2 -> 3,4-dihydroxy-L-phenylalanine + 4a-hydroxytetrahydrobiopterin + H2O (rate-limiting enzyme in dopamine biosynthesis, regulation by reversible phosphorylation, overview) [Zhang 2007a]; L-tyrosine + tetrahydrobiopterin + O2 -> 3,4-dihydroxy-L-phenylalanine + 4a-hydroxytetrahydrobiopterin + H2O (the enzyme expression is increased in ataxic mice, Cdk5 activity cannot account for abnormal tyrosine hydroxylase expression in the cerebellum) [Cheung 2008]; L-tyrosine + tetrahydrobiopterin + O2 -> 3,4-dihydroxy-L-phenylalanine + 4a-hydroxytetrahydrobiopterin + H2O [Chen 2008]; L-tyrosine + tetrahydrobiopterin + O2 -> 3,4-dihydroxy-L-phenylalanine + 4a-hydroxytetrahydrobiopterin + H2O (rate-limiting enzyme in dopamine biosynthesis, tyrosine hydroxylase activity and dopamine biosynthesis are enhanced by down-regulation of alpha-synuclein. Loss of functional alpha-synuclein may result in increased dopamine levels in neurons that may lead to cell injury or even death and is involved in Parkinson's disease) [Liu 2008]; L-tyrosine + tetrahydrobiopterin + O2 -> 3,4-dihydroxy-L-phenylalanine + 4a-hydroxytetrahydrobiopterin + H2O (tyrosine hydroxylase is the rate limiting enzyme in catecholamine synthesis, and is involved in Parkinson's disease, enzyme inhibition by alpha-synuclein causes the dopaminergic phenotype, overview) [Alerte 2008]; L-tyrosine + tetrahydrobiopterin + O2 -> L-dopa + 4a-hydroxytetrahydrobiopterin + H2O [Huang 2016, Parra 2016, Banerjee 2014]
Substrates and products in Mus musculus: L-tyrosine + tetrahydrobiopterin + O2 -> 3,4-dihydroxy-L-phenylalanine + 4a-hydroxytetrahydrobiopterin + H2O [Zhang 2007a, Cheung 2008, Liu 2008, Alerte 2008]; L-tyrosine + 6-methyltetrahydrobiopterin + O2 -> 3,4-dihydroxy-L-phenylalanine + 6-methyl-4a-hydroxytetrahydrobiopterin [Chen 2008]
Cofactors in Mus musculus: tetrahydrobiopterin [Zhang 2007a, Cheung 2008, Chen 2008, Liu 2008, Alerte 2008]; 6-Methyl-5,6,7,8-tetrahydropterin [Chen 2008]
Activators (+) in Mus musculus: amphetamines upregulate the enzymein the central nervous system and the olfactory tubercle, overview [Nordquist 2008]; phosphorylation at Ser40 activates the enzyme [Zhang 2007a]; cyclin-dependent kinase 5 phosphorylates tyrosine hydroxylase, but does not induce the enzyme expression [Cheung 2008]; 8-(4-chlorophenylthio)adenosine 3',5'-cyclic monophosphate (i.e. 8-CPTcAMP, tyrosine hydroxylase protein level and activity rate are increased in MN9D cells in response to treatment with 8-CPTcAMP, mechanism, overview) [Chen 2008]; forskolin (i.e. 8-CPTcAMP, tyrosine hydroxylase protein level and activity rate are increased in MN9D cells in response to treatment with 8-CPTcAMP, mechanism, overview) [Chen 2008]; phosphorylation at Ser40 activates the enzyme, inhibition of alpha-synuclein, inhibiting enzyme phosphorylation, increases the enzyme activity [Liu 2008]; phosphorylation at Ser40 in the regulatory domain activates the enzyme, the activation is inhibited by alpha-synuclein [Alerte 2008]; Hsc70 (Hsc70 physically and functionally interacts with TH to regulate the enzyme activity and synaptic vesicle targeting) [Parra 2016]
Inhibitors (-) in Mus musculus: dephosphorylation of Ser40, by phosphatase PP2A, inhibits the enzyme, protein kinase Cdelta increases the inhibition by activating PP2A, and physically associates with the tyrosine hydroxylase [Zhang 2007a]; alpha-synuclein inhibits phosphorylation of the enzyme at Ser40 and enzyme activity, thereby regulating the dopamine level [Liu 2008]; alpha-synuclein inhibits the enzyme by inhibiting enzyme phosphorylation at Ser40 in the regulatory domain, aggregated alpha-Syn is no longer able to inhibit tyrosine hydroxylase, overview [Alerte 2008]
Specific activity in Mus musculus: 0.0002 µmol/min/mg (about, MN9D cells) [Chen 2008]; 0.00045 µmol/min/mg (about, MN9D cells induced by forskolin or 8-(4-chlorophenylthio)adenosine 3',5'-cyclic monophosphate) [Chen 2008]; tyrosine hydroxylase expression and activity in wild-type MN9D cells, in alpha-synuclein-deficient MN9D cells, and in MN9D cells transfected with alpha-synuclein, overview [Liu 2008]
Function in Mus musculus: physiological function (tyrosine hydroxylase gene overexpression promotes the polarization and differentiation of CD4+ cells towards Th2 cells) [Huang 2016]
Expression in Mus musculus: down-regulated (the amount of tyrosine hydroxylase protein in the brain of sepiapterin reductase-null mice is less than 10% of wild type, while tyrosine hydroxylase protein in the adrenal gland is not altered) [Takazawa 2008]; tyrosine hydroxylase expression is unaffected by overexpression of wild type and phospho-mimic mutant alpha-synuclein (S129D)in dopaminergic MN9D cells, however, alpha-synuclein overexpression evidently inhibits TH phosphorylation at Ser40, while alpha-synuclein (S129D) mutant enhances phosphorylation [Wu 2011]; down-regulated (methamphetamine induces reduction of tyrosine hydroxylase) [Boger 2009]; up-regulated (although minocycline increases tyrosine hydroxylase-immunoreactivity in glial cell line-derived neurotrophic factor+/- mice, it does not attenuate the methamphetamine-induced reduction of tyrosine hydroxylase) [Boger 2009]; down-regulated (20 mg/kg cocaine administration to neuronal nitric oxide synthase knockout mice significantly decreases striatal tyrosine hydroxylase expression) [Balda 2009]; up-regulated (20 mg/kg cocaine administration to wild type mice significantly increases striatal tyrosine hydroxylase expression) [Balda 2009]; up-regulated (heterogeneous nuclear ribonucleoprotein K is a transactivator of enzyme transcription) [Banerjee 2014]
Localisation in Mus musculus: vesicle [Parra 2016]
Source tissue in Mus musculus: mice treated with raclopride show an increased phosphorylation of tyrosine hydroxylase and an increased production of dihydroxyphenylalanine. Additional treatment with L-tyrosine does not enhance this effect [Drolet 2006]; mice treated with raclopride show an increased phosphorylation of tyrosine hydroxylase and an increased production of dihydroxyphenylalanine. Additional treatment with L-tyrosine enhances this effect [Drolet 2006]; olfactory tubercle [Nordquist 2008]; adrenal gland [Takazawa 2008]; brain [Takazawa 2008, Zhang 2007a, Alerte 2008, Parra 2016]; substantia nigra [Zhang 2007a]; cerebellum (ataxic and control, high enzyme expression level in ataxic mice, dramatic difference in cerebellar tyrosine hydroxylase immunoreactivity between mutant pogo, wild-type, and mutant p35-/- and p39-/- mice, overview) [Cheung 2008]; MN9D cell (a hybrid cell line derived from the fusion of mouse neuroblastoma N18TG2 cells with embryonic mouse mesencephalic neurons, tyrosine hydroxylase polysome profile analysis, overview) [Chen 2008]; N18TG2 cell [Chen 2008]; MN9D cell (a dopaminergic cell line, generated by fusion of rostral mesencephalic neurons from embryonic C57BL/6J mice with N18TG2 neuroblastoma cells) [Liu 2008]; N18TG2 cell (neuroblastoma cells) [Liu 2008]; immunohistochemic enzyme analysis in brain slices, overview [Alerte 2008]; olfactory bulb [Alerte 2008]; MN-9D cell [Wu 2011]; amacrine cell [Nagel 2009]; retina [Nagel 2009]; corpus striatum [Boger 2009]; corpus striatum (dorsal striatum) [Balda 2009]; neuron [Balda 2009]; lymphocyte [Huang 2016]; dopaminergic neuron [Parra 2016]; midbrain [Parra 2016]; MN9D cell [Parra 2016]; striatum [Parra 2016]
Post-translational modification in Mus musculus: phosphoprotein (reversible phosphorylation at Ser40 regulates the enzyme activity, the phosphorylated enzyme is active, dephosphorylation is performed by phosphatase PP2A, PKCdelta physically associates with the PP2A catalytic subunit and phosphorylates the phosphatase to increase its activity, it also physically associates with tyrosine hydroxylase, inhibition of PKCdelta reduces the dephosphorylation activity of PP2A and thereby increases TH-Ser40 phosphorylation, tyrosine hydroxylase activity, and dopamine synthesis, overview) [Zhang 2007a]; phosphoprotein (cyclin-dependent kinase 5 phosphorylates tyrosine hydroxylase, but does not induce the enzyme expression) [Cheung 2008]; phosphoprotein (phosphorylation at Ser40 activates the enzyme) [Liu 2008]; phosphoprotein (short term regulation of tyrosine hydroxylase depends on the phosphorylation of seryl residues, Ser19, Ser31, and Ser40, in the TH regulatory domain, activating phosphorylation at Ser40 is inhibited by alpha-synuclein) [Alerte 2008]
Variants in Mus musculus: construction of neurokinin 3 receptor knockout mice, the mutant mice do not show altered tyrosine hydroxylase levels in the caudate putamen or nucleus accumbens, but show decreased enzyme levels in the olfactory tuberculum, phenotype, overview [Nordquist 2008]; increased TH-Ser40 phosphorylation in primary mesencephalic dopaminergic neurons from PKCdelta knock-out mice, overview [Zhang 2007a]; the pogo/pogo mouse phenotype of ataxic mice shows upregulation of tyrosine hydroxylase expression induced by enzyme phosphorylation via cyclin-dependent kinase 5, reduced Cdk5 activity in both p35-/- and p39-/- cerebellum do not correspond to defects in tyrosine hydroxylase expression, overview [Cheung 2008]; silencing alpha-synuclein gene expression by short hairpin RNA expression does not affect tyrosine hydroxylase expression but enhance tyrosine hydroxylase activity in MN9D cells by increasing TH Ser40 phosphorylation, overview [Liu 2008]; reduction of high-level tyrosine hydroxylase dopaminergic alpha-Syn-deficient cells by infection with wild-type alpha-Syn human lentivirus, overview [Alerte 2008]
Subunits in Mus musculus: x * 62000, SDS-PAGE [Balda 2009]; x * 59000, SDS-PAGE [Huang 2016]
Molecular weight in Mus musculus: 62000 Da (SDS-PAGE) [Balda 2009]
pH optimum in Mus musculus: 7.4 (assay at) [Zhang 2007a]; 6.8 (assay at) [Chen 2008]
Temperature optimum in Mus musculus: 37 °C (assay at) [Zhang 2007a, Liu 2008]; 30 °C (assay at) [Chen 2008]
Cloning in Mus musculus: expression of an enzyme-luciferase fusion protein in MN9D cells, quantitative PCR-based enzyme expression analysis, overview [Chen 2008]; expressed in SN4741 cells [Banerjee 2014]
Purification in Mus musculus: Ni-NTA column chromatography [Parra 2016]
Application in Mus musculus: diagnostics (tyrosine hydroxylase is frequently used as a marker of dopaminergic neuronal loss in animal models of Parkinsons disease) [Alerte 2008]
Names used in Mus musculus: TH [Drolet 2006]; tyrosine hydroxylase [Drolet 2006, Takazawa 2008, Zhang 2007a, Cheung 2008, Chen 2008, Liu 2008, Alerte 2008, Wu 2011, Nagel 2009, Boger 2009, Balda 2009, Huang 2016, Parra 2016, Banerjee 2014]

Protein in Heteropneustes fossilis: studied in [Joy 2004, Chaube 2003a, Chaube 2003b, Chaube 2005]
Natural substrates and products in Heteropneustes fossilis: circulating titer of estradiol-17 beta can act differentially on the enzyme to alter catecholamineergic activity. Estradiol-17 beta may participate in the acute regulation of the enzyme by interacting with the cAMP signaling pathway [Joy 2004]; the brain enzyme is sensitive to the thyroid status. Hormone excess activates and deficiency retards the enzyme activity by midifying its kinetic function [Chaube 2003a]
Substrates and products in Heteropneustes fossilis: L-tyrosine + 6,7-dimethyl-2-amino-4-hydroxy-5,6,7,8-tetrahydropteridine + O2 -> 3,4-dihydroxy-L-phenylalanine + ? [Joy 2004]; L-tyrosine + 6,7-dimethyl-2-amino-4-hydroxy-5,6,7,8-tetrahydropteridine + O2 -> ? [Chaube 2003a, Chaube 2003b]; L-tyrosine + 6,7-dimethyl-2-amino-4-hydroxy-5,6,7,8-tetrahydopteridine + O2 -> ? [Chaube 2005]
Cofactors in Heteropneustes fossilis: 6,7-dimethyl-2-amino-4-hydroxy-5,6,7,8-tetrahydropteridine [Joy 2004, Chaube 2003a, Chaube 2003b]
Activators (+) in Heteropneustes fossilis: estradiol-17beta (biphasic effects on in vivo and in vitro enzyme activity and kinetics. Low concentrations (1 nM) stimulate, and high concentrations (1 mM) inhibit) [Joy 2004]; thyroxine (stimulatory effect is due to increased affinity of the enzyme for its cofactor 6,7-dimethyl-2-amino-4-hydroxy-5,6,7,8-tetrahydropteridine) [Chaube 2003a]; 1-methyl-3-isobutylxanthine (1.5 mM) [Chaube 2005]; adenosine 3',5' cyclic monophosphate (1 mM) [Chaube 2005]; estradiol-17beta (activating at concetration below 0.5 mM) [Chaube 2005]; theophylline (1.5 mM) [Chaube 2005]
Inhibitors (-) in Heteropneustes fossilis: estradiol-17beta (biphasic effects on in vivo and in vitro enzyme activity and kinetics. Low concentrations (1 nM) stimulate, and high concentrations (1 mM) inhibit) [Joy 2004]; 2-hydroxyestradiol-17beta (noncompetitive) [Chaube 2003b]; 4-[(1R)-2-amino-1-hydroxyethyl]benzene-1,2-diol (competitive) [Chaube 2003b]; adrenalin (competitive) [Chaube 2003b]; dopamine (competitive) [Chaube 2003b]; noradrenaline [Chaube 2003b]; estradiol-17beta (inhibiting at concetration above 0.5 mM. adenosine 3',5' cyclic monophosphate enhances the inhibition at high estradiol-17beta concentrations) [Chaube 2005]; inhibition of cAMP-protein kinase A and protein kinase C in crude extracts significantly reduces tyrosine hydroxylase activity [Chaube 2005]
Ki in Heteropneustes fossilis: 0.18 mM for 2-hydroxyestradiol-17beta (enzyme from telencephalom, resting phase) [Chaube 2003b]; 0.22 mM for 2-hydroxyestradiol-17beta (enzyme from hypothalamus, resting phase) [Chaube 2003b]; 0.25 mM for noradrenaline (enzyme from hypothalamus, preparatory phase) [Chaube 2003b]; 0.25 mM for 2-hydroxyestradiol-17beta (enzyme from telencephalon, resting phase) [Chaube 2003b]; 0.28 mM for 2-hydroxyestradiol-17beta (enzyme from hypothalamus, preparatory phase) [Chaube 2003b]; 0.28 mM for noradrenaline (enzyme from telencephalon, resting phase) [Chaube 2003b]; 0.3 mM for adrenaline (enzyme from hypothalamus, preparatory phase) [Chaube 2003b]; 0.3 mM for noradrenaline (enzyme from hypothalamus, resting phase) [Chaube 2003b]; 0.32 mM for noradrenaline (enzyme from telencephalom, resting phase) [Chaube 2003b]; 0.32 mM for adrenaline (enzyme from telencephalon, resting phase) [Chaube 2003b]; 0.35 mM for adrenaline (enzyme from telencephalom, resting phase) [Chaube 2003b]; 0.4 mM for adrenaline (enzyme from hypothalamus, resting phase) [Chaube 2003b]; 0.52 mM for dopamine (enzyme from hypothalamus, preparatory phase) [Chaube 2003b]; 0.52 mM for dopamine (enzyme from telencephalon, resting phase) [Chaube 2003b]; 0.6 mM for dopamine (enzyme from telencephalom, resting phase) [Chaube 2003b]; 0.69 mM for dopamine (enzyme from hypothalamus, resting phase) [Chaube 2003b]
KM in Heteropneustes fossilis: 0.04 mM for L-tyrosine (30°C) [Joy 2004]; 0.34 mM for 6,7-dimethyl-2-amino-4-hydroxy-5,6,7,8-tetrahydropteridine (30°C) [Joy 2004]; 0.0001 mM for 6,7-dimethyl-2-amino-4-hydroxy-5,6,7,8-tetrahydopteridine (telencephalon extract, 10 microM estadriol-17beta, 0.1-0.5 mM L-tyrosine, 1-8 mM 6,7-dimethyl-2-amino-4-hydroxy-5,6,7,8-tetrahydopteridine, PBS buffer pH 6.2, 2-mercaptoethanol, catalase, 30°C) [Chaube 2005]; 0.00015 mM for 6,7-dimethyl-2-amino-4-hydroxy-5,6,7,8-tetrahydopteridine (telencephalon extract, 1 microM estadriol-17beta, 0.1-0.5 mM L-tyrosine, 1-8 mM 6,7-dimethyl-2-amino-4-hydroxy-5,6,7,8-tetrahydopteridine, PBS buffer pH 6.2, 2-mercaptoethanol, catalase, 30°C) [Chaube 2005]; 0.0002 mM for 6,7-dimethyl-2-amino-4-hydroxy-5,6,7,8-tetrahydopteridine (hypothalamus extract, 10 microM estadriol-17beta, 0.1-0.5 mM L-tyrosine, 1-8 mM 6,7-dimethyl-2-amino-4-hydroxy-5,6,7,8-tetrahydopteridine, PBS buffer pH 6.2, 2-mercaptoethanol, catalase, 30°C) [Chaube 2005]; 0.0002 mM for 6,7-dimethyl-2-amino-4-hydroxy-5,6,7,8-tetrahydopteridine (telencephalon extract, 1 nM estadriol-17beta, 0.1-0.5 mM L-tyrosine, 1-8 mM 6,7-dimethyl-2-amino-4-hydroxy-5,6,7,8-tetrahydopteridine, PBS buffer pH 6.2, 2-mercaptoethanol, catalase, 30°C) [Chaube 2005]; 0.00022 mM for 6,7-dimethyl-2-amino-4-hydroxy-5,6,7,8-tetrahydopteridine (hypothalamus extract, 1 nM estadriol-17beta, 0.1-0.5 mM L-tyrosine, 1-8 mM 6,7-dimethyl-2-amino-4-hydroxy-5,6,7,8-tetrahydopteridine, PBS buffer pH 6.2, 2-mercaptoethanol, catalase, 30°C) [Chaube 2005]; 0.00024 mM for 6,7-dimethyl-2-amino-4-hydroxy-5,6,7,8-tetrahydopteridine (hypothalamus extract, 1 microM estadriol-17beta, 0.1-0.5 mM L-tyrosine, 1-8 mM 6,7-dimethyl-2-amino-4-hydroxy-5,6,7,8-tetrahydopteridine, PBS buffer pH 6.2, 2-mercaptoethanol, catalase, 30°C) [Chaube 2005]; 0.00024 mM for 6,7-dimethyl-2-amino-4-hydroxy-5,6,7,8-tetrahydopteridine (telencephalon extract, 1 fM estadriol-17beta, 0.1-0.5 mM L-tyrosine, 1-8 mM 6,7-dimethyl-2-amino-4-hydroxy-5,6,7,8-tetrahydopteridine, PBS buffer pH 6.2, 2-mercaptoethanol, catalase, 30°C) [Chaube 2005]; 0.00026 mM for 6,7-dimethyl-2-amino-4-hydroxy-5,6,7,8-tetrahydopteridine (hypothalamus extract, 1 fM estadriol-17beta, 0.1-0.5 mM L-tyrosine, 1-8 mM 6,7-dimethyl-2-amino-4-hydroxy-5,6,7,8-tetrahydopteridine, PBS buffer pH 6.2, 2-mercaptoethanol, catalase, 30°C) [Chaube 2005]; 0.00034 mM for 6,7-dimethyl-2-amino-4-hydroxy-5,6,7,8-tetrahydopteridine (hypothalamus extract, 0.1-0.5 mM L-tyrosine, 1-8 mM 6,7-dimethyl-2-amino-4-hydroxy-5,6,7,8-tetrahydopteridine, PBS buffer pH 6.2, 2-mercaptoethanol, catalase, 30°C) [Chaube 2005]
KM in Heteropneustes fossilis: 0.00035 mM for 6,7-dimethyl-2-amino-4-hydroxy-5,6,7,8-tetrahydopteridine (telencephalon extract, 0.1-0.5 mM L-tyrosine, 1-8 mM 6,7-dimethyl-2-amino-4-hydroxy-5,6,7,8-tetrahydopteridine, PBS buffer pH 6.2, 2-mercaptoethanol, catalase, 30°C) [Chaube 2005]; 0.00045 mM for 6,7-dimethyl-2-amino-4-hydroxy-5,6,7,8-tetrahydopteridine (hypothalamus extract, 0.01 mM estadriol-17beta, 0.1-0.5 mM L-tyrosine, 1-8 mM 6,7-dimethyl-2-amino-4-hydroxy-5,6,7,8-tetrahydopteridine, PBS buffer pH 6.2, 2-mercaptoethanol, catalase, 30°C) [Chaube 2005]; 0.00048 mM for 6,7-dimethyl-2-amino-4-hydroxy-5,6,7,8-tetrahydopteridine (telencephalon extract, 0.01 mM estadriol-17beta, 0.1-0.5 mM L-tyrosine, 1-8 mM 6,7-dimethyl-2-amino-4-hydroxy-5,6,7,8-tetrahydopteridine, PBS buffer pH 6.2, 2-mercaptoethanol, catalase, 30°C) [Chaube 2005]; 0.00054 mM for 6,7-dimethyl-2-amino-4-hydroxy-5,6,7,8-tetrahydopteridine (telencephalon extract, 1 mM estadriol-17beta, 0.1-0.5 mM L-tyrosine, 1-8 mM 6,7-dimethyl-2-amino-4-hydroxy-5,6,7,8-tetrahydopteridine, PBS buffer pH 6.2, 2-mercaptoethanol, catalase, 30°C) [Chaube 2005]; 0.00058 mM for 6,7-dimethyl-2-amino-4-hydroxy-5,6,7,8-tetrahydopteridine (hypothalamus extract, 1 mM estadriol-17beta, 0.1-0.5 mM L-tyrosine, 1-8 mM 6,7-dimethyl-2-amino-4-hydroxy-5,6,7,8-tetrahydopteridine, PBS buffer pH 6.2, 2-mercaptoethanol, catalase, 30°C) [Chaube 2005]
Source tissue in Heteropneustes fossilis: hypothalamus [Joy 2004, Chaube 2003b, Chaube 2005]; brain [Chaube 2003a, Chaube 2003b]; telencephalon [Chaube 2003b, Chaube 2005]
Names used in Heteropneustes fossilis: TH [Chaube 2005]; tyrosine hydroxylase [Chaube 2005]

References:
[Kaufman 1987] Kaufman, S. Aromatic amino acid hydroxylases (1987), The Enzymes, 3rd Ed. (Boyer, P. D. , ed. ), 18, 217-282.
[Nelson 1987] Nelson, T.J.; Kaufman, S. Interaction of tyrosine hydroxylase with ribonucleic acid and purification with DNA-cellulose or poly(A)-sepharose affinity chromatography (1987), Arch. Biochem. Biophys., 257, 69-84.
[Haavik 1988] Haavik, J.; Andersson, K.K.; Petersson, L.; Flatmark, T. Soluble tyrosine hydroxylase (tyrosine 3-monooxygenase) from bovine adrenal medulla: large-scale purification and physicochemical properties (1988), Biochim. Biophys. Acta, 953, 142-156.
[Ikeda 1967] Ikeda, M.; Levitt, M.; Udenfriend, S. Phenylalanine as substrate and inhibitor of tyrosine hydroxylase (1967), Arch. Biochem. Biophys., 120, 420-427.
[Nagatsu 1987] Nagatsu, T.; Oka, K. Tyrosine 3-monooxygenase from bovine adrenal medulla (1987), Methods Enzymol., 142, 56-62.
[Nagatsu 1964] Nagatsu, T.; Levitt, M.; Udenfriend, S. Tyrosine hydroxylase.The initial step in norepinephrine biosynthesis (1964), J. Biol. Chem., 239, 2910-2917.
[Fitzpatrick 1988] Fitzpatrick, P.F. The pH dependence of binding of inhibitors to bovine adrenal tyrosine hydroxylase [published erratum appears in J Biol Chem 1989 Mar 25;264(9):5313] (1988), J. Biol. Chem., 263, 16058-16062.
[Oka 1981] Oka, K.; Kato, T.; Sugimoto, T.; Matsuura, S.; Nagatsu, T. Kinetic properties of tyrosine hydroxylase with natural tetrahydrobiopterin as cofactor (1981), Biochim. Biophys. Acta, 661, 45-53.
[Oka 1982] Oka, K.; Ashiba, G.; Sugimoto, T.; Matsuura, S.; Nagatsu, T. Kinetic properties of tyrosine hydroxylase purified from bovine adrenal medulla and bovine caudate nucleus (1982), Biochim. Biophys. Acta, 706, 188-196.
[Hoeldtke 1977] Hoeldtke, R.; Kaufman, S. Bovine adrenal tyrosine hydroxylase: purification and properties (1977), J. Biol. Chem., 252, 3160-3169.
[Haavik 1997] Haavik, J. L-DOPA is a substrate for tyrosine hydroxylase (1997), J. Neurochem., 69, 1720-1728.
[Joy 2004] Joy, K.P.; Chaube, R. Catecholaminergic control of LH secretion: E2 modulation of tyrosine hydroxylase activity in female catfish Heteropneustes fossilis (2004), Fish Physiol. Biochem., 28, 33-35.
[Chaube 2003a] Chaube, R.; Joy, K.P. Thyroid hormone modulation of brain in vivo tyrosine hydroxylase activity and kinetics in the female catfish Heteropneustes fossilis (2003), J. Endocrinol., 179, 205-215.
[Chaube 2003b] Chaube, R.; Joy, K.P. In vitro effects of catecholamines and catecholestrogens on brain tyrosine hydroxylase activity and kinetics in the female catfish Heteropneustes fossilis (2003), J. Neuroendocrinol., 15, 273-279.
[Chaube 2005] Chaube, R.; Joy, K.P. Estrogen regulation of in vitro brain tyrosine hydroxylase activity in the catfish Heteropneustes fossilis: interactions with cAMP-protein kinase A and protein kinase C systems in enzyme activation (2005), Gen. Comp. Endocrinol., 141, 116-125.
[Drolet 2006] Drolet, R.E.; Behrouz, B.; Lookingland, K.J.; Goudreau, J.L. Substrate-mediated enhancement of phosphorylated tyrosine hydroxylase in nigrostriatal dopamine neurons: evidence for a role of alpha-synuclein (2006), J. Neurochem., 96, 950-959.
[Nordquist 2008] Nordquist, R.E.; Savignac, H.; Pauly-Evers, M.; Walker, G.; Knoflach, F.; Borroni, E.; Glaentzlin, P.; Bohrmann, B.; Messer, J.; Ozmen, L.; Albientz, A.; Spooren, W. Characterization of behavioral response to amphetamine, tyrosine hydroxylase levels, and dopamine receptor levels in neurokinin 3 receptor knockout mice (2008), Behav. Pharmacol., 19, 518-529.
[Takazawa 2008] Takazawa, C.; Fujimoto, K.; Homma, D.; Sumi-Ichinose, C.; Nomura, T.; Ichinose, H.; Katoh, S. A brain-specific decrease of the tyrosine hydroxylase protein in sepiapterin reductase-null mice - as a mouse model for Parkinsons disease (2008), Biochem. Biophys. Res. Commun., 367, 787-792.
[Gelain 2007] Gelain, D.P.; Moreira, J.C.; Bevilaqua, L.R.; Dickson, P.W.; Dunkley, P.R. Retinol activates tyrosine hydroxylase acutely by increasing the phosphorylation of serine40 and then serine31 in bovine adrenal chromaffin cells (2007), J. Neurochem., 103, 2369-2379.
[Zhang 2007a] Zhang, D.; Kanthasamy, A.; Yang, Y.; Anantharam, V.; Kanthasamy, A. Protein kinase C delta negatively regulates tyrosine hydroxylase activity and dopamine synthesis by enhancing protein phosphatase-2A activity in dopaminergic neurons (2007), J. Neurosci., 27, 5349-5362.
[Cheung 2008] Cheung, K.-J.J.Jr.; Rosales, J.L.; Lee, B.C.; Jeong, Y.G.; Lee, K.Y. Tyrosine hydroxylase expression and Cdk5 kinase activity in ataxic cerebellum (2008), Mol. Cell. Biochem., 318, 7-12.
[Chen 2008] Chen, X.; Xu, L.; Radcliffe, P.; Sun, B.; Tank, A.W. Activation of tyrosine hydroxylase mRNA translation by cAMP in midbrain dopaminergic neurons (2008), Mol. Pharmacol., 73, 1816-1828.
[Liu 2008] Liu, D.; Jin, L.; Wang, H.; Zhao, H.; Zhao, C.; Duan, C.; Lu, L.; Wu, B.; Yu, S.; Chan, P.; Li, Y.; Yang, H. Silencing alpha-synuclein gene expression enhances tyrosine hydroxylase activity in MN9D cells (2008), Neurochem. Res., 33, 1401-1409.
[Alerte 2008] Alerte, T.N.; Akinfolarin, A.A.; Friedrich, E.E.; Mader, S.A.; Hong, C.S.; Perez, R.G. Alpha-synuclein aggregation alters tyrosine hydroxylase phosphorylation and immunoreactivity: lessons from viral transduction of knockout mice (2008), Neurosci. Lett., 435, 24-29.
[Wu 2011] Wu, B.; Liu, Q.; Duan, C.; Li, Y.; Yu, S.; Chan, P.; Ueda, K.; Yang, H. Phosphorylation of alpha-synuclein upregulates tyrosine hydroxylase activity in MN9D cells (2011), Acta Histochem., 113, 32-35.
[Nagel 2009] Nagel, F.; Baehr, M.; Dietz, G.P. Tyrosine hydroxylase-positive amacrine interneurons in the mouse retina are resistant against the application of various parkinsonian toxins (2009), Brain Res. Bull., 79, 303-309.
[Boger 2009] Boger, H.A.; Middaugh, L.D.; Granholm, A.C.; McGinty, J.F. Minocycline restores striatal tyrosine hydroxylase in GDNF heterozygous mice but not in methamphetamine-treated mice (2009), Neurobiol. Dis., 33, 459-466.
[Balda 2009] Balda, M.A.; Anderson, K.L.; Itzhak, Y. The neuronal nitric oxide synthase (nNOS) gene contributes to the regulation of tyrosine hydroxylase (TH) by cocaine (2009), Neurosci. Lett., 457, 120-124.
[Ghorbani 2016] Ghorbani, S.; Fossbakk, A.; Jorge-Finnigan, A.; Flydal, M.I.; Haavik, J.; Kleppe, R. Regulation of tyrosine hydroxylase is preserved across different homo- and heterodimeric 14-3-3 proteins (2016), Amino Acids, 48, 1221-1229 .
[Huang 2016] Huang, H.W.; Zuo, C.; Chen, X.; Peng, Y.P.; Qiu, Y.H. Effect of tyrosine hydroxylase overexpression in lymphocytes on the differentiation and function of T helper cells (2016), Int. J. Mol. Med., 38, 635-642 .
[Parra 2016] Parra, L.A.; Baust, T.B.; Smith, A.D.; Jaumotte, J.D.; Zigmond, M.J.; Torres, S.; Leak, R.K.; Pino, J.A.; Torres, G.E. The molecular chaperone Hsc70 interacts with tyrosine hydroxylase to regulate enzyme activity and synaptic vesicle localization (2016), J. Biol. Chem., 291, 17510-17522 .
[Banerjee 2014] Banerjee, K.; Wang, M.; Cai, E.; Fujiwara, N.; Baker, H.; Cave, J.W. Regulation of tyrosine hydroxylase transcription by hnRNP K and DNA secondary structure (2014), Nat. Commun., 5, 5769 .